MNXR120621: reaction in the MetaNetX namespace

Reaction: isotrichodiol = 12,13-epoxytrichothec-9-ene + H2O
Mass and charge balanced.

The same reaction in each source database:
- MetaCyc RXN-17056: isotrichodiol => 12,13-epoxytrichothec-9-ene + H2O
- ModelSEED rxn44023: isotrichodiol = H2O + 12,13-epoxytrichothec-9-ene
